Possible Homo sapiens genes, matched automatically to the figure's text: F3, FAH, AIDA

Caption: The expression of genes in biosynthesis pathway of catechins, theanine, and caffeine under N, P, and K starvation. (a) The expression of genes in the catechins, biosynthetic pathway. CHS, CHI, F3H, F3′H, F3′5′H, DFR, FLS, ANS, LAR, and ANR indicate genes encoding chalcone synthase, chalcone isomerase, flavanone 3-hydroxylase, flavonoid 3′-hydroxylase, flavonoid 3′,5′-hydroxylase, dihydroflavonol 4-reductase, flavonol synthase, anthocyanidin synthase, leucoanthocyanidin reductase, and anthocyanidin reductase, respectively. (b) The expression of genes in the l-theanine biosynthetic pathway. GS, GOGAT, GDH, TS, AIDA, and ALT represent glutamine synthetase, glutamate synthetase, glutamate dehydrogenase, l-theanine synthetase l-arginine decarboxylase, and alanine transaminase, respectively. (c) The expression of genes in the caffeine biosynthetic pathway. 7-NMT, MXMT, TCS, SAMS and SAH indicate xanthosine methyltransferase, theobromine synthase (7-methylxanthine methyltransferase), caffeine synthase (3,7-dimethylxanthine methyltransferase). S-adenosylmethionine synthetase, and S-adenosylhomocysteine, respectively. * refers to the differentially expressed genes among these macronutrient nutrient starvation.
Paper: Transcriptomic Analysis Reveals the Molecular Adaptation of Three Major Secondary Metabolic Pathways to Multiple Macronutrient Starvation in Tea (Camellia sinensis). Hui Su, et al. Genes (Basel). 2020 Mar;11(3):241. PMC7140895, F5
Pathway figure: Expression of genes in biosynthesis pathway of catechins, theanine, and caffeine under N, P, and K starvation
